Possible Homo sapiens genes, matched automatically to the figure's text: IHH, SMO, EXT2, EXT1

Caption: A working model of mammalian bone development. Hypothetical representation of the growth plate during endochondral bone formation (adapted from ref. ). Prehypertrophic chondrocytes (pre) localized within the growth plate produce a cell signaling molecule, Ihh, which diffuses to the receiving cells via HS proteoglycans (HSPGs) that are glycosylated by EXT1 and EXT2 HS-Pol activity. By analogy with what is known about the Hh signaling cascade in Drosophila, it is likely that signaling is initiated when Ihh binds to a two-component receptor/signal transducer complex on the surface of a responding cell, which is composed of both Patched (Ptc) and Smoothened (Smo). When Ihh binds to Ptc, Smo is de-repressed and additional intracellular components of the signaling pathway are activated (reviewed in ref. ). Recent work suggests that there may be an additional member in this cascade, Hedgehog-interacting protein (Hip), which could act to attenuate Ihh signaling. In bone, Ptc is expressed on the osteogenic cells of the perichondral region, and Ihh binding induces chondrocyte proliferation by upregulating a second signaling molecule, PTHrP. PTHrP binds to the PTH/PTHrP receptor on a subpopulation of proliferating (pro) and prehypertrophic chondrocytes, thereby inducing production of Bcl-2, a well known antiapoptotic protein. In the absence of negative feedback, chondrocytes differentiate into hypertrophic chondrocytes (hyp), which undergo apoptosis and are then replaced by bone-forming osteoblasts. According to this model, hereditary exostosis formation would occur when a chondrocyte bearing a germline mutation in either EXT1 or EXT2 develops an inactivating “hit” in the second copy of the same gene, thereby abrogating HS expression. Clonal expansion of this mutant chondrocyte would then lead to a local perturbation in Ihh diffusion with, as a result, release from negative feedback control. The neighboring population of proliferating chondrocytes would therefore undergo premature chondrocyte differentiation, apoptosis, and subsequent ossification.
Paper: The link between heparan sulfate and hereditary bone disease: finding a function for the EXT family of putative tumor suppressor proteins. Gillian Duncan, et al. J Clin Invest. 2001 Aug 15;108(4):511-516. PMC209410, F2
Pathway figure: A working model of mammalian bone development
